Compound: 1-Hydroxyalkyl-sn-glycerol
KEGG compound C03658
Also called: 1-O-(1-Hydroxyalkyl)-sn-glycerol

Properties
- Formula: C4H9O4R

Reactions
- 1-Hydroxyalkyl-sn-glycerol <=> Aldehyde + Glycerol (R08372)
- 1-Alkyl-sn-glycerol + Tetrahydropteridine + Oxygen <=> 1-Hydroxyalkyl-sn-glycerol + 4a-Hydroxy-5,6,7,8-tetrahydropteridine (R12593, EC 1.14.16.5)

Classification
- Lipids > GL  Glycerolipids > GL01 Monoradylglycerols > GL0102 Monoalkylglycerols

Comment
- Generic compound in reaction hierarchy

Cross-references
- PubChem: 6436
- ChEBI: 73418
